Relations of Homo sapiens DCT in Recon X, through Pathway Commons
The pairs below are inferred automatically from reactions and complexes. Any citations are for those, not for the pair itself.

DCT catalyses a step that follows the step catalysed by TYR [PMID 5294951, 8148378].
DCT catalyses a step that precedes the step catalysed by TYRP1 [PMID 1537333, 8048919, 8148378, 8306979, 9434945, 11171088 and 2 more].
DCT controls consumption of 5,6-dihydroxyindole-2-carboxylate [PMID 8148378]; L-dopachromate [PMID 8148378].
DCT controls production of 5,6-dihydroxyindole-2-carboxylate [PMID 1537333, 8048919, 8148378, 8306979]; L-dopachromate [PMID 8148378].